Reaction: H2O + 2'-Deoxyadenosine 3',5'-bisphosphate <-> Phosphate + dAMP (SABIO-RK)

Chromobacterium violaceum: 3',5'-nucleoside bisphosphate phosphatase (EC 3.1.3.97).
  - 2'-Deoxyadenosine 3',5'-bisphosphate + H2O => Phosphate + dAMP; pH 7.5, 30 °C; Km(2'-Deoxyadenosine 3',5'-bisphosphate) 1.02e-05 ± 9e-07 M, kcat/Km(2'-Deoxyadenosine 3',5'-bisphosphate) 7e+05 ± 6e+04 M^-1 s^-1, kcat 7.1 ± 0.2 s^-1